Text mining of the figure suggests these Drosophila melanogaster genes: grim, hid, Diap1, Dronc, Drice, Dcp-1

Caption: The apoptotic pathway in Drosophila. In response to apoptotic stimuli, expression of the pro-apoptotic genes hid, reaper and grim releases the initiator caspase Dronc from inhibition by Diap1. Free Dronc then associates with the adaptor protein Ark and proteolytically processes the effector caspases DrICE and Dcp-1 to induce apoptosis.
Paper: Apoptosis-induced compensatory proliferation. The Cell is dead. Long live the Cell!. Yun Fan, et al. Trends Cell Biol. ;18(10):467-473. PMC2705980, F2
Pathway figure: Apoptotic pathway in Drosophila
